Compound: 2-Methyl-branched fatty aldehyde
KEGG compound C22402

Properties:
  Formula: C3H5OR

Reactions:
  2-Hydroxy-3-methyl-fatty-acyl-CoA <=> 2-Methyl-branched fatty aldehyde + Formyl-CoA (R12799, EC 4.1.2.63)

Comment:
  Generic compound in reaction hierarchy

Cross-references:
  PubChem: 497619762
